EC 1.14.13.114: 6-hydroxynicotinate 3-monooxygenase (BRENDA)
Reaction: 6-Hydroxynicotinate + NADH + H+ + O2 = 2,5-dihydroxypyridine + NAD+ + H2O + CO2
Class: Oxidoreductases > Acting on paired donors, with incorporation or reduction of molecular oxygen > With NADH or NADPH as one donor, and incorporation of one atom of oxygen into the other donor
Synonyms: 6-hydroxynicotinic acid 3-monooxygenase, 6HNA monooxygenase, NicC
KEGG pathways: Benzoate degradation; Microbial metabolism in diverse environments; Nicotinate and nicotinamide metabolism
MetaCyc pathways: nicotinate degradation I

Nakano, H.; Wieser, M.; Hurh, B.; Kawai, T.; Yoshida, T.; Yamane, T.; Nagasawa, T. Purification, characterization and gene cloning of 6-hydroxynicotinate 3-monooxygenase from Pseudomonas fluorescens TN5 (1999), Eur. J. Biochem., 260, 120-126.
Organisms: Pseudomonas fluorescens, Pseudomonas fluorescens TN5
Natural substrates and products: 6-hydroxynicotinate + NADH + H+ + O2 -> 2,5-dihydroxypyridine + NAD+ + H2O + CO2 (aerobic catabolism of nicotinic acid. NADH is 5times more effective than NADPH) [Pseudomonas fluorescens, Pseudomonas fluorescens TN5]
Substrates and products: 4-hydroxybenzoate + NADH + H+ + O2 -> hydroquinone + NAD+ + H2O + CO2 (6.0% relative activity compared with 6-hydroxynicotinate) [Pseudomonas fluorescens, Pseudomonas fluorescens TN5]; 6-hydroxynicotinate + NADH + H+ + O2 -> 2,5-dihydroxypyridine + NAD+ + H2O + CO2 (NADH is 5times more effective than NADPH) [Pseudomonas fluorescens, Pseudomonas fluorescens TN5]; 3-hydroxybenzoate (0.49% relative activity compared with 6-hydroxynicotinate), 2-hydroxybenzoate (0.18% compared with 6-hydroxynicotinate), 2-hydroxynicotinate (0.31% relative activity compared with 6-hydroxynicotinate) and 6-hydroxypyrazine carboxylate (0.19% relative activity compared with 6-hydroxynicotinate) are less effecive substrates or, in the case of nicotinate, 6-methylnicotinate and benzoate, not substrates at all [Pseudomonas fluorescens, Pseudomonas fluorescens TN5]
Cofactors: FAD (the enzyme activity is NADH-dependent and FAD-dependent. The holoenzyme contains 1 M of FAD per 1 M of enzyme. FAD gradually dissociates from the enzyme during purification. Without FAD, no pure enzyme activity is observed, but after the addition of FAD, the apoenzyme is activated immediately) [Pseudomonas fluorescens]; riboflavin or FMN do not serve as enzyme cofactors [Pseudomonas fluorescens]; NADH (the enzyme activity is NADH-dependent and FAD-dependent. NADH is 5times more effective than NADPH) [Pseudomonas fluorescens]
Inhibitors (-): 5,5'-dithiobis(2-nitrobenzoate) (1 mM, complete inhibition) [Pseudomonas fluorescens]; Ag2SO4 (1 mM, complete inhibition) [Pseudomonas fluorescens]; CuCl2 (1 mM, complete inhibition) [Pseudomonas fluorescens]; HgCl2 (1 mM, complete inhibition) [Pseudomonas fluorescens]; no significant effect on enzyme activity is found with metal-chelating agents such o-phenanthroline, 8-hydroxyquinoline, EDTA, disodium 4,5-dihydroxy-m-benzenedisulfonate, fluoride and azide, and other compounds such as KCl, LiCl, NaCl, BaCl2, CaCl2, MnCl2, MgCl2, PbCl2, ZnCl2, CoCl2, SnCl2, FeSO4, FeCl3, NiCl2, CdCl2, AlCl3, iodoacetic acid, hydroxylamine, phenylhydrazine, semicarbazide, cysteamine, alpha,alpha'-dipyridyl and urea [Pseudomonas fluorescens]; N-ethylmaleimide (1 mM, 69% inhibition) [Pseudomonas fluorescens]; nicotinate (potent competitive inhibitor) [Pseudomonas fluorescens]; p-chloromercuribenzoate (1 mM, complete inhibition) [Pseudomonas fluorescens]
Ki: 0.49 mM for nicotinate [Pseudomonas fluorescens]
KM: 0.098 mM for 6-Hydroxynicotinate (pH 7.0, 30°C) [Pseudomonas fluorescens]; 0.15 mM for 4-hydroxybenzoate (pH 7.0, 30°C) [Pseudomonas fluorescens]
Specific activity: 6.67 µmol/min/mg [Pseudomonas fluorescens]
Localisation: membrane (bound to) [Pseudomonas fluorescens]
Subunits: monomer (1 * 40000-42000, SDS-PAGE) [Pseudomonas fluorescens]; monomer (1 * 42886, including the starting methionine, calculated from sequence) [Pseudomonas fluorescens]
Molecular weight: 42886 Da (1 * 42886, including the starting methionine, calculated from sequence) [Pseudomonas fluorescens]
pH optimum: 7.6 [Pseudomonas fluorescens]
Temperature optimum: 35 °C [Pseudomonas fluorescens]
pH stability: 6-9 (35°C, 10 min, stable between pH 6.0 and pH 9.0) [Pseudomonas fluorescens]
Thermal stability: 35 °C (pH 7.0, 10 min, in the absence of FAD, apoenzyme is stable below) [Pseudomonas fluorescens]; 40 °C (pH 7.0, 10 min, in the presence of 0.5 mM FAD, holoenzyme is stable below) [Pseudomonas fluorescens]
Cloning: expression in Escherichia coli [Pseudomonas fluorescens]
Application: synthesis (the isolated enzyme is used for the synthesis of 2,5-dihydroxypyridine, a precursor for the chemical synthesis of 5-aminolevulinic acid, which is applied as a plant growth hormone, a herbicide and in cancer therapy) [Pseudomonas fluorescens]
Names used: 6-hydroxynicotinic acid 3-monooxygenase [Pseudomonas fluorescens]

Jimenez, J.; Canales, A.; Jimenez-Barbero, J.; Ginalski, K.; Rychlewski, L.; Garcia, J.; Diaz, E. Deciphering the genetic determinants for aerobic nicotinic acid degradation: The nic cluster from Pseudomonas putida KT2440 (2008), Proc. Natl. Acad. Sci. USA, 105, 11329-11334.
Organisms: Pseudomonas putida, Pseudomonas putida KT 2240
Natural substrates and products: 6-hydroxynicotinate + NADH + H+ + O2 -> 2,5-dihydroxypyridine + NAD+ + H2O + CO2 [Pseudomonas putida]
Cofactors: NADH [Pseudomonas putida]
Subunits: x * 42000, SDS-PAGE [Pseudomonas putida]
Molecular weight: 42000 Da (x * 42000, SDS-PAGE) [Pseudomonas putida]
Cloning: the nicC gene is cloned and expressed in Pseudomonas fluorescens (plasmid pIZNicC) [Pseudomonas putida]
Names used: 6HNA monooxygenase [Pseudomonas putida]; NicC [Pseudomonas putida]

Hicks, K.; Yuen, M.; Zhen, W.; Gerwig, T.; Story, R.; Kopp, M.; Snider, M. Structural and biochemical characterization of 6-hydroxynicotinic acid 3-monooxygenase, a novel decarboxylative hydroxylase involved in aerobic nicotinate degradation (2016), Biochemistry, 55, 3432-3446 .
Organisms: Bordetella bronchiseptica, Bordetella bronchiseptica ATCC BAA-588 / NCTC 13252 / RB50, Neobacillus niacini, Pseudomonas putida
Protein: BB1770 (A0A0H3LLR0) [Bordetella bronchiseptica, Bordetella bronchiseptica ATCC BAA-588 / NCTC 13252 / RB50]; nicC (Q88FY2) [Pseudomonas putida]
Reaction and mechanism: 6-hydroxynicotinate + NADH + H+ + O2 = 2,5-dihydroxypyridine + NAD+ + H2O + CO2 (proposal of two catalytic mechanisms, overview) [Pseudomonas putida, Bordetella bronchiseptica]
Natural substrates and products: 6-hydroxynicotinate + NADH + H+ + O2 -> 2,5-dihydroxypyridine + NAD+ + H2O + CO2 [Neobacillus niacini, Pseudomonas putida, Bordetella bronchiseptica, Bordetella bronchiseptica ATCC BAA-588 / NCTC 13252 / RB50]
Cofactors: FAD [Bordetella bronchiseptica]; FAD (NicC FAD binding site structure, overview) [Pseudomonas putida]; NADH [Neobacillus niacini, Pseudomonas putida, Bordetella bronchiseptica]
Inhibitors (-): 6-hydroxynicotinaldehyde (competitive inhibition with respect to 6-hydroxynicotinate is weak) [Bordetella bronchiseptica]; iodoacetamide [Bordetella bronchiseptica]; methylmethanethiosulfonate [Bordetella bronchiseptica]
Ki: inhibition kinetics [Bordetella bronchiseptica]; 2.98 mM for 6-hydroxynicotinaldehyde (pH 7.5, 25°C, recombinant enzyme) [Bordetella bronchiseptica]
KM: kinetic analysis [Pseudomonas putida, Bordetella bronchiseptica]; 0.003 mM for NADH (pH 7.5, 25°C) [Pseudomonas putida]; 0.006 mM for NADH (pH 7.5, 25°C) [Bordetella bronchiseptica]; 0.085 mM for 6-Hydroxynicotinate (pH 7.5, 25°C) [Bordetella bronchiseptica]; 0.097 mM for 6-Hydroxynicotinate (pH 7.5, 25°C) [Pseudomonas putida]
kcat: 2.2 s-1 for NADH (pH 7.5, 25°C) [Pseudomonas putida]; 2.2 s-1 for 6-Hydroxynicotinate (pH 7.5, 25°C) [Pseudomonas putida]; 4.2 s-1 for NADH (pH 7.5, 25°C) [Bordetella bronchiseptica]; 4.2 s-1 for 6-Hydroxynicotinate (pH 7.5, 25°C) [Bordetella bronchiseptica]
kcat/KM: 22.6 mM-1 s-1 for 6-Hydroxynicotinate (pH 7.5, 25°C) [Pseudomonas putida]; 49.4 mM-1 s-1 for 6-Hydroxynicotinate (pH 7.5, 25°C) [Bordetella bronchiseptica]; 700 mM-1 s-1 for NADH (pH 7.5, 25°C) [Bordetella bronchiseptica]; 733.3 mM-1 s-1 for NADH (pH 7.5, 25°C) [Pseudomonas putida]
Function: metabolism (the enzyme is involved in the nicotinate degradation pathway catalyzing the the second of three oxidations of nicotinate that activate the pyridine toward ring cleavage by aerobic bacteria, overview) [Neobacillus niacini, Pseudomonas putida, Bordetella bronchiseptica]; modeling of substrate 6-hydroxynicotinate into the active site, substrate binding site structure, overview. The nicC gene in Pseudomonas putida strain KT2440 has been misidentified as salicylate hydroxylase, nahG [Pseudomonas putida]; physiological function (6-hydroxynicotinic acid 3-monooxygenase is a decarboxylative hydroxylase involved in aerobic nicotinate degradation) [Neobacillus niacini, Pseudomonas putida, Bordetella bronchiseptica]
Subunits: structure of the PpNicC monomer, modeling, overview [Pseudomonas putida]
pH optimum: 7.5 (assay at) [Pseudomonas putida, Bordetella bronchiseptica]
pH range: pH-dependence of the enzyme fitting to a double-bell curve pH-rate profile, overview [Bordetella bronchiseptica]
Temperature optimum: 25 °C (assay at) [Pseudomonas putida, Bordetella bronchiseptica]
Crystal structure: purified recombinant His-tagged selenomethionine-labeled enzyme, hanging drop vapor diffusion method, mixing of 0.0015 ml of protein solution with 0.0015 ml of reservoir solution containing 0.1 M Tris-HCl, pH 7.7-8.3, 27-30% PEG 4000, and 0.2 M magnesium chloride hexahydrate, 18°C, 2-3 days, method optimization, X-ray diffraction structure determination and analysis using SAD phasing at 2.1 A resolution [Pseudomonas putida]
Cloning: gene Bb1770, DNA and amino acid sequence determination and analysis, sequence comparisons, recombinant expression of His-tagged enzyme in Escherichia coli strains MachI and BL21(DE3) [Bordetella bronchiseptica]; gene nicC, DNA and amino acid sequence determination and analysis, sequence comparisons [Neobacillus niacini]; gene nicC, DNA and amino acid sequence determination and analysis, sequence comparisons, recombinant expression of His-tagged enzyme in Escherichia coli strains MachI and BL21(DE3) [Pseudomonas putida]
Purification: recombinant His-tagged enzyme from Escherichia coli strain BL21(DE3) by nickel affinity chromatography [Pseudomonas putida, Bordetella bronchiseptica]
Names used: 6-hydroxynicotinic acid 3-monooxygenase [Neobacillus niacini, Pseudomonas putida, Bordetella bronchiseptica]; BB1770 [Bordetella bronchiseptica]; BbNicC [Bordetella bronchiseptica]; NicC [Pseudomonas putida]; PpNicC [Pseudomonas putida]

Nakamoto, K.D.; Perkins, S.W.; Campbell, R.G.; Bauerle, M.R.; Gerwig, T.J.; Gerislioglu, S.; Wesdemiotis, C.; Anderson, M.A.; Hicks, K.A.; Snider, M.J. Mechanism of 6-hydroxynicotinate 3-monooxygenase, a flavin-dependent decarboxylative hydroxylase involved in bacterial nicotinic acid degradation (2019), Biochemistry, 58, 1751-1763 .
Organisms: Bordetella bronchiseptica, Bordetella bronchiseptica ATCC BAA-588, Bordetella bronchiseptica NCTC 13252, Bordetella bronchiseptica RB50
Protein: nicC (A0A0H3LKL4) [Bordetella bronchiseptica, Bordetella bronchiseptica ATCC BAA-588, Bordetella bronchiseptica NCTC 13252, Bordetella bronchiseptica RB50]
Reaction and mechanism: 6-hydroxynicotinate + NADH + H+ + O2 = 2,5-dihydroxypyridine + NAD+ + H2O + CO2 (reaction mechanism, overview. Determination of an electrophilic aromatic substitution reaction mechanism in which His47-Tyr215 may serve as the general base to catalyze substrate hydroxylation and refine the structural model for substrate binding by NicC) [Bordetella bronchiseptica]
Natural substrates and products: 6-hydroxynicotinate + NADH + H+ + O2 -> 2,5-dihydroxypyridine + NAD+ + H2O + CO2 [Bordetella bronchiseptica, Bordetella bronchiseptica ATCC BAA-588, Bordetella bronchiseptica RB50, Bordetella bronchiseptica NCTC 13252]
Substrates and products: 4-hydroxybenzoate + NADH + H+ + O2 -> hydroquinone + NAD+ + H2O + CO2 (the homocyclic analogue of 6-hydroxynicotinate (6-HNA), 4-hydroxybenzoic acid (4-HBA), is decarboxylated and hydroxylated by NicC with a 420fold lower catalytic efficiency than is 6-HNA) [Bordetella bronchiseptica, Bordetella bronchiseptica ATCC BAA-588, Bordetella bronchiseptica RB50, Bordetella bronchiseptica NCTC 13252]; 5-chloro-6-hydroxynicotinate + NADH + H+ + O2 -> 4-chloro-2,5-dihydroxypyridine + NAD+ + H2O + CO2 (substrate analogue 5-chloro-6-HNA is 10fold more catalytically efficient than 6-HNA) [Bordetella bronchiseptica, Bordetella bronchiseptica ATCC BAA-588, Bordetella bronchiseptica RB50, Bordetella bronchiseptica NCTC 13252]
Cofactors: FAD [Bordetella bronchiseptica]; NADH [Bordetella bronchiseptica]
KM: Michaelis-Menten kinetics, comparative steady-state kinetic analysis with different substrates, 13C kinetic isotope effects, wild-type enzyme and mutants, overview. Comparison of the initial steady-state rates of product (2,5-DHP and NAD+) formation measured by HPLC and equilibrium dissociation constants for the NicC-FAD-6HNA complex [Bordetella bronchiseptica]; 0.0028 mM for NADH (pH 7.5, 25°C, recombinant mutant Y225F) [Bordetella bronchiseptica]; 0.0039 mM for 5-chloro-6-hydroxynicotinate (pH 7.5, 25°C, recombinant wild-type enzyme) [Bordetella bronchiseptica]; 0.0063 mM for NADH (pH 7.5, 25°C, recombinant mutant C202A) [Bordetella bronchiseptica]; 0.0081 mM for NADH (pH 7.5, 25°C, recombinant wild-type enzyme) [Bordetella bronchiseptica]; 0.019 mM for NADH (pH 7.5, 25°C, recombinant mutant H302A) [Bordetella bronchiseptica]; 0.02 mM for 6-Hydroxynicotinate (pH 7.5, 25°C, recombinant mutant H302A) [Bordetella bronchiseptica]; 0.025 mM for NADH (pH 7.5, 25°C, recombinant mutant H211A) [Bordetella bronchiseptica]; 0.051 mM for 6-Hydroxynicotinate (pH 7.5, 25°C, recombinant mutant Y225F) [Bordetella bronchiseptica]; 0.118 mM for 6-Hydroxynicotinate (pH 7.5, 25°C, recombinant wild-type enzyme) [Bordetella bronchiseptica]; 0.193 mM for 6-Hydroxynicotinate (pH 7.5, 25°C, recombinant mutant H211A) [Bordetella bronchiseptica]; 0.2 mM for 6-Hydroxynicotinate (pH 7.5, 25°C, recombinant mutant C202A) [Bordetella bronchiseptica]; 0.31 mM for NADH (pH 7.5, 25°C, recombinant mutant Y215F) [Bordetella bronchiseptica]; 0.6 mM for 4-hydroxybenzoate (pH 7.5, 25°C, recombinant wild-type enzyme) [Bordetella bronchiseptica]; 1.6 mM for 6-Hydroxynicotinate (pH 7.5, 25°C, recombinant mutant Y215F) [Bordetella bronchiseptica]
kcat: 0.074 s-1 for 4-hydroxybenzoate (pH 7.5, 25°C, recombinant wild-type enzyme) [Bordetella bronchiseptica]; 0.26 s-1 for NADH (pH 7.5, 25°C, recombinant mutant C202A) [Bordetella bronchiseptica]; 0.26 s-1 for 6-Hydroxynicotinate (pH 7.5, 25°C, recombinant mutant C202A) [Bordetella bronchiseptica]; 0.9 s-1 for NADH (pH 7.5, 25°C, recombinant mutant H302A) [Bordetella bronchiseptica]; 0.9 s-1 for 6-Hydroxynicotinate (pH 7.5, 25°C, recombinant mutant H302A) [Bordetella bronchiseptica]; 2.18 s-1 for 5-chloro-6-hydroxynicotinate (pH 7.5, 25°C, recombinant wild-type enzyme) [Bordetella bronchiseptica]; 5 s-1 for NADH (pH 7.5, 25°C, recombinant wild-type enzyme) [Bordetella bronchiseptica]; 5 s-1 for 6-Hydroxynicotinate (pH 7.5, 25°C, recombinant wild-type enzyme) [Bordetella bronchiseptica]; 5.24 s-1 for NADH (pH 7.5, 25°C, recombinant mutant Y225F) [Bordetella bronchiseptica]; 5.24 s-1 for 6-Hydroxynicotinate (pH 7.5, 25°C, recombinant mutant Y225F) [Bordetella bronchiseptica]; 5.9 s-1 for NADH (pH 7.5, 25°C, recombinant mutant H211A) [Bordetella bronchiseptica]; 5.9 s-1 for 6-Hydroxynicotinate (pH 7.5, 25°C, recombinant mutant H211A) [Bordetella bronchiseptica]; 12 s-1 for NADH (pH 7.5, 25°C, recombinant mutant Y215F) [Bordetella bronchiseptica]; 12 s-1 for 6-Hydroxynicotinate (pH 7.5, 25°C, recombinant mutant Y215F) [Bordetella bronchiseptica]
kcat/KM: 0.123 mM-1 s-1 for 4-hydroxybenzoate (pH 7.5, 25°C, recombinant wild-type enzyme) [Bordetella bronchiseptica]; 0.26 mM-1 s-1 for NADH (pH 7.5, 25°C, recombinant mutant C202A) [Bordetella bronchiseptica]; 0.9 mM-1 s-1 for NADH (pH 7.5, 25°C, recombinant mutant H302A) [Bordetella bronchiseptica]; 1.3 mM-1 s-1 for 6-Hydroxynicotinate (pH 7.5, 25°C, recombinant mutant C202A) [Bordetella bronchiseptica]; 5 mM-1 s-1 for NADH (pH 7.5, 25°C, recombinant wild-type enzyme) [Bordetella bronchiseptica]; 5.24 mM-1 s-1 for NADH (pH 7.5, 25°C, recombinant mutant Y225F) [Bordetella bronchiseptica]; 5.9 mM-1 s-1 for NADH (pH 7.5, 25°C, recombinant mutant H211A) [Bordetella bronchiseptica]; 7.5 mM-1 s-1 for 6-Hydroxynicotinate (pH 7.5, 25°C, recombinant mutant Y215F) [Bordetella bronchiseptica]; 12 mM-1 s-1 for NADH (pH 7.5, 25°C, recombinant mutant Y215F) [Bordetella bronchiseptica]; 30.6 mM-1 s-1 for 6-Hydroxynicotinate (pH 7.5, 25°C, recombinant mutant H211A) [Bordetella bronchiseptica]; 42.4 mM-1 s-1 for 6-Hydroxynicotinate (pH 7.5, 25°C, recombinant wild-type enzyme) [Bordetella bronchiseptica]; 45 mM-1 s-1 for 6-Hydroxynicotinate (pH 7.5, 25°C, recombinant mutant H302A) [Bordetella bronchiseptica]; 102.8 mM-1 s-1 for 6-Hydroxynicotinate (pH 7.5, 25°C, recombinant mutant Y225F) [Bordetella bronchiseptica]; 559 mM-1 s-1 for 5-chloro-6-hydroxynicotinate (pH 7.5, 25°C, recombinant wild-type enzyme) [Bordetella bronchiseptica]
Function: evolution (6-hydroxynicotinate 3-monooxygenase (NicC) is a group A FAD-dependent monooxygenase) [Bordetella bronchiseptica]; residues Tyr215 and His47 are both critical determinants of 6-hydroxynicotinate (6-HNA) binding and in coupling rates of 2,5-dihydroxypyridine (2,5-DHP) and NAD+ product formation. Two mechanistic proposals for the substrate hydroxylation and decarboxylation reaction catalyzed by NicC using the C(4a)-hydroperoxyflavin intermediate (FADHOOH), and determination of an electrophilic aromatic substitution reaction mechanism in which His47-Tyr215 may serve as the general base to catalyze substrate hydroxylation and refine the structural model for substrate binding by NicC. Residues H302, Y215, and H47 are critical determinants of the hydroxylation steps in catalysis [Bordetella bronchiseptica]; physiological function (6-hydroxynicotinate 3-monooxygenase (NicC) is a group A FAD-dependent monooxygenase that catalyzes the decarboxylative hydroxylation of 6-hydroxynicotinic acid (6-HNA) to 2,5-dihydroxypyridine (2,5-DHP) with concomitant oxidation of NADH in nicotinic acid degradation by aerobic bacteria) [Bordetella bronchiseptica]
Variants: C202A (site-directed mutagenesis) [Bordetella bronchiseptica]; H211A (site-directed mutagenesis, the mutant shows moderate uncoupling of their rates of NAD+ and 2,5-DHP product formation, suggesting that the variant has lost some efficiency in hydroxylating the substrate) [Bordetella bronchiseptica]; H302A (site-directed mutagenesis, the mutant shows moderate uncoupling of their rates of NAD+ and 2,5-DHP product formation, suggesting that the variant has lost some efficiency in hydroxylating the substrate) [Bordetella bronchiseptica]; H47A (site-directed mutagenesis, inactive mutant, unable to bind FAD) [Bordetella bronchiseptica]; H47E (site-directed mutagenesis, the mutant can bind FAD, but shows very low activity compared to wild-type. The mutant shows significant consequences in its hydroxylating activity, with NADH oxidization proceeding much more rapidly than 6-HNA is decarboxylated and hydroxylated) [Bordetella bronchiseptica]; H47F (site-directed mutagenesis, inactive mutant, unable to bind FAD) [Bordetella bronchiseptica]; Y215F (site-directed mutagenesis, the mutant shows significant consequences in its hydroxylating activity, with NADH oxidization proceeding much more rapidly than 6-HNA is decarboxylated and hydroxylated) [Bordetella bronchiseptica]; Y225F (site-directed mutagenesis, the mutant shows moderate uncoupling of their rates of NAD+ and 2,5-DHP product formation, suggesting that the variant has lost some efficiency in hydroxylating the substrate) [Bordetella bronchiseptica]
pH optimum: 7.5 (assay at) [Bordetella bronchiseptica]
Temperature optimum: 25 °C (assay at) [Bordetella bronchiseptica]
Cloning: gene Bb1770, recombinant overexpression of His6-tagged wild-type and mutant enzymes in Escherichia coli strain BL21(DE3) [Bordetella bronchiseptica]
Purification: recombinant His6-tagged wild-type and mutant enzymes from Escherichia coli strain BL21(DE3) by nickel affinity chromatography [Bordetella bronchiseptica]
Names used: BB1770 [Bordetella bronchiseptica]; NicC [Bordetella bronchiseptica]